Inosine
Bos taurus, Comparative Toxicogenomics Database, MeSH D007288

Interactions in context:
- 9-deaza-9-(3-thienylmethyl)guanine inhibits the reaction [[PNP protein co-treated with Dithiothreitol co-treated with Inosine] results in increased reduction of arsenic acid] (PMID 12388830)
- Acyclovir inhibits the reaction [[PNP protein co-treated with Dithiothreitol co-treated with Inosine] results in increased reduction of arsenic acid] (PMID 12388830)
- forodesine inhibits the reaction [[PNP protein co-treated with Dithiothreitol co-treated with Inosine] results in increased reduction of arsenic acid] (PMID 12388830)
- Guanine inhibits the reaction [[PNP protein co-treated with Dithiothreitol co-treated with Inosine] results in increased reduction of arsenic acid] (PMID 12388830)
- Hypoxanthine inhibits the reaction [[PNP protein co-treated with Dithiothreitol co-treated with Inosine] results in increased reduction of arsenic acid] (PMID 12388830)
- Mersalyl inhibits the reaction [[PNP protein co-treated with Dithiothreitol co-treated with Inosine] results in increased reduction of arsenic acid] (PMID 12388830)
- p-Chloromercuribenzoic Acid inhibits the reaction [[PNP protein co-treated with Dithiothreitol co-treated with Inosine] results in increased reduction of arsenic acid] (PMID 12388830)
- Phosphates inhibits the reaction [[PNP protein co-treated with Dithiothreitol co-treated with Inosine] results in increased reduction of arsenic acid] (PMID 12388830)
- [PNP protein co-treated with Dimercaprol co-treated with Inosine] results in increased reduction of arsenic acid (PMID 12388830)
- [PNP protein co-treated with Dithiothreitol co-treated with Inosine] results in increased chemical synthesis of Arsenites (PMID 12388830)
- [PNP protein co-treated with Dithiothreitol co-treated with Inosine] results in increased reduction of arsenic acid (PMID 12388830)
- [PNP protein co-treated with Mercaptoethanol co-treated with Inosine] results in increased reduction of arsenic acid (PMID 12388830)
- [PNP protein co-treated with Unithiol co-treated with Inosine] results in increased reduction of arsenic acid (PMID 12388830)
